Organism: Homo sapiens
Type: enzyme
General function: Involved in acetyltransferase activity
Domains: Acetyltransf_2 (PF00797)

Reactions
Acetyl-CoA+an arylamine = Coenzyme A+an N-acetylarylamine (experimental data)
Paraxanthine = 5-Acetylamino-6-formylamino-3-methyluracil (experimental data; R07940)
reaction R08036 (experimental data)
reaction R08248 (experimental data)
reaction R08250 (experimental data)

Associated metabolites
Aniline; 3-Aminosalicylic acid

Gene Ontology
Function: catalytic activity; transferase activity; transferase activity, transferring acyl groups; transferase activity, transferring acyl groups other than amino-acyl groups; acyltransferase activity; acetyltransferase activity
Process: metabolic process

Protein: Arylamine N-acetyltransferase 2 (gene NAT2, UniProt A4Z867, HMDBP09145, locus 8p22)